MNXR145212: histidine--tRNA ligase

Reaction: L-histidine + ATP + a tRNAHis = diphosphate + AMP + L-Histidyl-tRNA(His)
Not balanced or not checked.
Compounds:
- L-histidine (MNXM1107769; chebi:57595), C6H9N3O2, charge 0, SMILES [NH3+][C@@H](CC1=CNC=N1)C(=O)[O-]
- ATP (MNXM3; chebi:30616), C10H12N5O13P3, charge -4, SMILES NC1=NC=NC2=C1N=CN2[C@@H]1O[C@H](COP(=O)([O-])OP(=O)([O-])OP(=O)([O-])[O-])[C@@H](O)[C@H]1O
- a tRNAHis (MNXM90878; metacycM:HIS-tRNAs), C28H34N11O21P3*, charge -3, SMILES [*]OP(=O)([O-])OC[C@H]1O[C@@H](N2C=CC(N)=NC2=O)[C@H](O)[C@@H]1OP(=O)([O-])OC[C@H]1O[C@@H](N2C=CC(N)=NC2=O)[C@H](O)[C@@H]1OP(=O)([O-])OC[C@H]1O[C@@H](N2C=NC3=C(N)N=CN=C32)[C@H](O)[C@@H]1O
- diphosphate (MNXM11; chebi:33019), HO7P2, charge -3, SMILES [H]OP(=O)([O-])OP(=O)([O-])[O-]
- AMP (MNXM728294; chebi:456215), C10H12N5O7P, charge -2, SMILES NC1=NC=NC2=C1N=CN2[C@@H]1O[C@H](COP(=O)([O-])[O-])[C@@H](O)[C@H]1O
- L-Histidyl-tRNA(His) (MNXM741221; sabiorkM:3862)
EC numbers: 6.1.1.21 (histidine--tRNA ligase)

The same reaction in each source database:
- SABIO-RK 410: ATP + L-Histidine + tRNA(His) = Diphosphate + AMP + L-Histidyl-tRNA(His)
